MNXR95185: ABO blood group (transferase A, alpha 1-3-N-acetylgalactosaminyltransferase; transferase B, alpha 1-3-galactosyltransferase)

Reaction: 2 UDP (MNXM1102128) + (Gal)6 (Glc)1 (GlcNAc)3 (LFuc)2 (Cer)1 (MNXM163063) = 2 UDP-alpha-D-galactose (MNXM1104754) + a neolactoside VI(2)-alpha-Fuc,IV(6)-beta-[Fuc-alpha-(1->2)-Gal-beta-(1->4)-GlcNAc]-nLc6Cer(d18:1(4E)) (MNXM41358)
Not balanced or not checked.
Compounds:
- UDP (MNXM1102128; chebi:58223), C9H11N2O12P2, charge -3, SMILES O=C1C=CN([C@@H]2O[C@H](COP(=O)([O-])OP(=O)([O-])[O-])[C@@H](O)[C@H]2O)C(=O)N1
- (Gal)6 (Glc)1 (GlcNAc)3 (LFuc)2 (Cer)1 (MNXM163063; biggM:galgalfucfucgalacglcgalacglcgal14acglcgalgluside_cho)
- UDP-alpha-D-galactose (MNXM1104754; chebi:66914), C15H22N2O17P2, charge -2, SMILES O=C1C=CN([C@@H]2O[C@H](COP(=O)([O-])OP(=O)([O-])O[C@H]3O[C@H](CO)[C@H](O)[C@H](O)[C@H]3O)[C@@H](O)[C@H]2O)C(=O)N1
- a neolactoside VI(2)-alpha-Fuc,IV(6)-beta-[Fuc-alpha-(1->2)-Gal-beta-(1->4)-GlcNAc]-nLc6Cer(d18:1(4E)) (MNXM41358; chebi:61644), C85H145N4O51*, charge 0, SMILES [*]C(=O)N[C@@H](CO[C@@H]1O[C@H](CO)[C@@H](O[C@@H]2O[C@H](CO)[C@H](O)[C@H](O[C@@H]3O[C@H](CO)[C@@H](O[C@@H]4O[C@H](CO[C@@H]5O[C@H](CO)[C@@H](O[C@@H]6O[C@H](CO)[C@H](O)[C@H](O)[C@H]6O[C@@H]6O[C@@H](C)[C@@H](O)[C@@H](O)[C@@H]6O)[C@H](O)[C@H]5NC(C)=O)[C@H](O)[C@H](O[C@@H]5O[C@H](CO)[C@@H](O[C@@H]6O[C@H](CO)[C@H](O)[C@H](O)[C@H]6O[C@@H]6O[C@@H](C)[C@@H](O)[C@@H](O)[C@@H]6O)[C@H](O)[C@H]5NC(C)=O)[C@H]4O)[C@H](O)[C@H]3NC(C)=O)[C@H]2O)[C@H](O)[C@H]1O)[C@H](O)/C=C/CCCCCCCCCCCCC

The same reaction in each source database:
- BiGG ABO9g_cho (ABO blood group (transferase A, alpha 1-3-N-acetylgalactosaminyltransferase; transferase B, alpha 1-3-galactosyltransferase)): 2 H+ + 2 UDP C9H11N2O12P2 + (Gal)6 (Glc)1 (GlcNAc)3 (LFuc)2 (Cer)1 = 2 UDPgalactose + (Gal)4 (Glc)1 (GlcNAc)3 (LFuc)2 (Cer)1
